Reaction catalysed:
- 5-hydroxyisourate + H2O = 5-hydroxy-2-oxo-4-ureido-2,5-dihydro-1H-imidazole-5-carboxylate + H(+)
Rhea reactions: 5-hydroxyisourate + H2O = 5-hydroxy-2-oxo-4-ureido-2,5-dihydro-1H-imidazole-5-carboxylate + H(+) (RHEA:23736)
Pathways recorded on its proteins:
- Purine metabolism; urate degradation; (S)-allantoin from urate (8)

Swiss-Prot proteins (23 in 21 organisms):
- Arabidopsis thaliana (Mouse-ear cress): TTL (Q9LVM5)
- Bacillus subtilis (strain 168): pucM (O32142)
- Brucella melitensis biotype 1 (strain ATCC 23456 / CCUG 17765 / NCTC 10094 / 16M): BMEI1429 (Q8YFU1)
- Brucella suis biovar 1 (strain 1330): BR0508 (Q8G228)
- Caenorhabditis elegans: R09H10.3 (Q21882), ZK697.8 (O44578)
- Caulobacter vibrioides (strain ATCC 19089 / CIP 103742 / CB 15) (Caulobacter crescentus): CC_2620 (Q9A545)
- Danio rerio (Zebrafish) (Brachydanio rerio): urah (Q06S87)
- Deinococcus radiodurans (strain ATCC 13939 / DSM 20539 / JCM 16871 / CCUG 27074 / LMG 4051 / NBRC 15346 / NCIMB 9279 / VKM B-1422 / R1): DR_1161 (Q9RV69)
- Escherichia coli (strain K12): hiuH (P76341)
- Escherichia coli O157:H7: hiuH (Q8XB75)
- Glycine max (Soybean) (Glycine hispida): HIUH (Q8S3J3)
- Halalkalibacterium halodurans (strain ATCC BAA-125 / DSM 18197 / FERM 7344 / JCM 9153 / C-125) (Bacillus halodurans): BH0760 (Q9KET9)
- Mesorhizobium japonicum (strain LMG 29417 / CECT 9101 / MAFF 303099) (Mesorhizobium loti (strain MAFF 303099)): mlr5133 (Q98CI7)
- Mus musculus (Mouse): Urah (Q9CRB3)
- Pseudomonas aeruginosa (strain ATCC 15692 / DSM 22644 / CIP 104116 / JCM 14847 / LMG 12228 / 1C / PRS 101 / PAO1): PA1518 (Q9I3J5)
- Ralstonia nicotianae (strain ATCC BAA-1114 / GMI1000) (Ralstonia solanacearum): RSc2116 (Q8XXJ7)
- Rhizobium meliloti (strain 1021) (Ensifer meliloti) (Sinorhizobium meliloti): RB0789 (Q92VB9), RB1166 (Q92UG5)
- Salmonella dublin: hiuH (Q4VYA5)
- Salmonella typhi: hiuH (Q8Z7Q6)
- Salmonella typhimurium (strain LT2 / SGSC1412 / ATCC 700720): hiuH (Q8ZQ52)
- Schizosaccharomyces pombe (strain 972 / ATCC 24843) (Fission yeast): SPCC285.04 (O74492)

This is EC 3.5.2.17, hydroxyisourate hydrolase.
Other names: 5-hydroxyisourate hydrolase; HIUHase
Class: Hydrolases (EC 3.-.-.-) > Acting on carbon-nitrogen bonds, other than peptide bonds (EC 3.5.-.-) > In cyclic amides (EC 3.5.2.-)
Comments:
- The reaction is the first stage in the conversion of 5-hydroxyisourate into (S)-allantoin.
- This reaction will also occur spontaneously, but more slowly.
